A compound

## Properties
* Formula: C17H16NO2
* Exact mass: 266.1181
* Mol weight: 266.31

The compound described above: Vasconine
KEGG compound C12188

## Cross-references
* PubChem: 14334
* KNApSAcK: C00029179
* NIKKAJI: J594.399J
